MNXR95028: 4-ketofructose 1,6-bisphosphate phosphatase

Reaction: 4,5-diketo-6-deoxyfructose 1-phosphate (MNXM6863) + phosphate (MNXM9) = 4-ketofructose 1,6-bisphosphate (MNXM6894)
Not balanced or not checked.
Compounds:
- 4,5-diketo-6-deoxyfructose 1-phosphate (MNXM6863; biggM:dkdofp)
- phosphate (MNXM9; chebi:43474), HO4P, charge -2, SMILES [H]OP(=O)([O-])[O-]
- 4-ketofructose 1,6-bisphosphate (MNXM6894; biggM:4kfbp)

The same reaction in each source database:
- BiGG 4KFBPP: Phosphate + 4,5-diketo-6-deoxyfructose 1-phosphate = 4-ketofructose 1,6-bisphosphate
- ModelSEED rxn10422 (4-ketofructose 1,6-bisphosphate phosphatase; 4KFBPP): 4-ketofructose 1,6-bisphosphate = Phosphate + 4,5-diketo-6-deoxyfructose 1-phosphate
